Equation: enterobactin + UDP-alpha-D-glucose = monoglucosyl-enterobactin + UDP
Left side:
- enterobactin [enterobactin(1−)]: CHEBI:77805; formula C30H26N3O15, charge -1; SMILES O=C(N[C@H]1COC(=O)[C@@H](NC(=O)c2cccc(O)c2O)COC(=O)[C@@H](NC(=O)c2cccc(O)c2O)COC1=O)c1cccc(O)c1[O-]
- UDP-alpha-D-glucose [UDP-α-D-glucose(2−)]: CHEBI:58885; formula C15H22N2O17P2, charge -2; SMILES O=c1ccn([C@@H]2O[C@H](COP(=O)([O-])OP(=O)([O-])O[C@H]3O[C@H](CO)[C@@H](O)[C@H](O)[C@H]3O)[C@@H](O)[C@H]2O)c(=O)[nH]1
Right side:
- monoglucosyl-enterobactin: CHEBI:142958; formula C36H37N3O20, charge 0; SMILES O=C(N[C@H]1COC(=O)[C@@H](NC(=O)c2cccc(O)c2O)COC(=O)[C@@H](NC(=O)c2cc([C@@H]3O[C@H](CO)[C@@H](O)[C@H](O)[C@H]3O)cc(O)c2O)COC1=O)c1cccc(O)c1O
- UDP [UDP(3−)]: CHEBI:58223; formula C9H11N2O12P2, charge -3; SMILES O=c1ccn([C@@H]2O[C@H](COP(=O)([O-])OP(=O)([O-])[O-])[C@@H](O)[C@H]2O)c(=O)[nH]1
Reaction SMILES (left to right): O=C(N[C@H]1COC(=O)[C@@H](NC(=O)C2=CC=CC(O)=C2O)COC(=O)[C@@H](NC(=O)C2=C(O)C(O)=CC=C2)COC1=O)C1=CC=CC(O)=C1[O-].O=C1C=CN([C@@H]2O[C@H](COP(=O)([O-])OP(=O)([O-])O[C@H]3O[C@H](CO)[C@@H](O)[C@H](O)[C@H]3O)[C@@H](O)[C@H]2O)C(=O)N1>>O=C(N[C@H]1COC(=O)[C@@H](NC(=O)C2=CC=CC(O)=C2O)COC(=O)[C@@H](NC(=O)C2=C(O)C(O)=CC([C@@H]3O[C@H](CO)[C@@H](O)[C@H](O)[C@H]3O)=C2)COC1=O)C1=CC=CC(O)=C1O.O=C1C=CN([C@@H]2O[C@H](COP(=O)([O-])OP(=O)([O-])[O-])[C@@H](O)[C@H]2O)C(=O)N1
Status: approved, chemically balanced.

Enzymes curated in Swiss-Prot (1 proteins, 1 organisms):
- Escherichia coli O6:H1 (strain CFT073 / ATCC 700928 / UPEC): iroB (A0A0H2V630; physiological direction left-to-right; experimental; PMID:15598734, PMID:24960592)

Literature: PMID:15598734

Enzyme classification: EC 2.4.1.369, enterobactin C-glucosyltransferase
Cross-references: MetaCyc RXN-20004; KEGG R12469
Rhea entry RHEA:24448.
